Defective EXT2 causes exostoses 2

Organism: Homo sapiens
Source: Reactome R-HSA-3656237

Heparan sulfate (HS) is involved in regulating various body functions during development, homeostasis and pathology including blood clotting, angiogenesis and metastasis of cancer cells. Exostosin 1 and 2 (EXT1 and 2) glycosyltransferases are required to form HS. They are able to transfer N-acetylglucosamine (GlcNAc) and glucuronate (GlcA) to HS during its synthesis. The functional form of these enzymes appears to be a complex of the two located on the Golgi membrane. Defects in either EXT1 or EXT2 can cause hereditary multiple exostoses 1 (Petersen 1989) and 2 (McGaughran et al. 1995) respectively (MIM:133700 and MIM:133701), autosomal dominant disorders characterised by multiple projections of bone capped by cartilage resulting in deformed legs, forearms and hands.
Evidence (PubMed): 8558565, 2783565

Parent pathway: Diseases associated with glycosaminoglycan metabolism

Steps (the source gives no order):

(1) Defective EXT2 (in EXT1:EXT2) does not transfer GlcA to heparan
Failed reaction: it does not take place, and no products form. Normal inputs: UDP-GlcA + Heparan-PGs
Location: Golgi lumen
Defective catalyst: EXT1:EXT2 mutants [Golgi membrane], lacking its normal N-acetylglucosaminyl-proteoglycan 4-beta-glucuronosyltransferase activity (EC 2.4.1.225)
Exostosin 1 and 2 (EXT1 and 2) are dual-specific glycosyltransferases required to form heparan sulfate (HS) which is involved in regulating various body functions during development, homeostasis and pathology including blood clotting, angiogenesis and metastasis of cancer cells. They are able to transfer N-acetylglucosamine (GlcNAc) and glucuronate (GlcA) to HS during its synthesis. Defects in EXT2 cause exostoses 2 (MIM:133701), an autosomal dominant disorder characterised by multiple projections of bone capped by cartilage resulting in deformed legs, forearms and hands. Mutations causing exostoses 2 are V187Pfs*115, A361Pfs*44, D227N, G172*, Q258* and Y222* (Stickens et al. 1996, Wyuts et al. 1996, Philippe et al. 1997, Heinritz et al. 2009).
Where:
  UDP-GlcA = UDP-alpha-D-glucuronate(3-)
  Heparan-PGs = any of Heparan-AGRN, Heparan-GPC1, Heparan-GPC2, Heparan-GPC3, Heparan-GPC4, Heparan-GPC5, Heparan-GPC6, Heparan-HSPG2, Heparan-SDC1, Heparan-SDC2, Heparan-SDC3, Heparan-SDC4
  Heparan-AGRN: with O-xylosyl-L-serine
  Heparan-GPC1: with O-xylosyl-L-serine
  Heparan-GPC2: with O-xylosyl-L-serine
  Heparan-GPC3: with O-xylosyl-L-serine
  Heparan-GPC4: with O-xylosyl-L-serine
  Heparan-GPC5: with O-xylosyl-L-serine
  Heparan-GPC6: with O-xylosyl-L-serine
  Heparan-HSPG2: with O-xylosyl-L-serine
  Heparan-SDC1: with O-xylosyl-L-serine
  Heparan-SDC2: with O-xylosyl-L-serine
  Heparan-SDC3: with O-xylosyl-L-serine
  Heparan-SDC4: with O-xylosyl-L-serine
  EXT1:EXT2 mutants = complex of EXT1, EXT2 mutants
  EXT2 mutants = any of EXT2 A361Pfs*44, EXT2 D227N, EXT2 G172*, EXT2 Q258*, EXT2 Y222*, EXT2 V187Pfs*115
  EXT2 A361Pfs*44: with Replacement of residues 361 to 403 by PGGSGKRTSSQLKPLPWPPCRLSMTGSIHMLPSPMKNGMTLLL
  EXT2 V187Pfs*115: with Replacement of residues 187 to 300 by PPSMCLTRTHCASRRQHKRWPSSLGGIEVRITCCSTCCLEVPQIITQPWMSPETGPCWLVAAFLRGLTGKATMSAFLSIVHCQLRWIFQRKDQVHGNTSSCHLRWVSILSTERT
Evidence (PubMed): 19344451, 9326317, 8782816, 8894688

(2) Defective EXT2 (in EXT1:EXT2) does not transfer GlcNAc to the heparan chain
Failed reaction: it does not take place, and no products form. Normal inputs: UDP-GlcNAc + Heparan(1)-PGs
Location: Golgi lumen
Defective catalyst: EXT1:EXT2 mutants [Golgi membrane], lacking its normal glucuronosyl-N-acetylglucosaminyl-proteoglycan 4-alpha-N-acetylglucosaminyltransferase activity (EC 2.4.1.224)
Exostosin 1 and 2 (EXT1 and 2) are dual-specific glycosyltransferases required to form heparan sulfate (HS) which is involved in regulating various body functions during development, homeostasis and pathology including blood clotting, angiogenesis and metastasis of cancer cells. They are able to transfer N-acetylglucosamine (GlcNAc) and glucuronate (GlcA) to HS during its synthesis. Defects in EXT2 cause exostoses 2 (MIM:133701), an autosomal dominant disorder characterised by multiple projections of bone capped by cartilage resulting in deformed legs, forearms and hands. Mutations causing exostoses 2 are V187Pfs*115, A361Pfs*44, D227N, G172*, Q258* and Y222* (Stickens et al. 1996, Wyuts et al. 1996, Philippe et al. 1997, Heinritz et al. 2009).
Where:
  UDP-GlcNAc = UDP-N-acetyl-alpha-D-glucosamine(2-)
  Heparan(1)-PGs = any of Heparan(1)-AGRN, Heparan(1)-GPC1, Heparan(1)-GPC2, Heparan(1)-GPC3, Heparan(1)-GPC4, Heparan(1)-GPC5, Heparan(1)-GPC6, Heparan(1)-HSPG2, Heparan(1)-SDC1, Heparan(1)-SDC2, Heparan(1)-SDC3, Heparan(1)-SDC4
  Heparan(1)-AGRN: with O-xylosyl-L-serine
  Heparan(1)-GPC1: with O-xylosyl-L-serine
  Heparan(1)-GPC2: with O-xylosyl-L-serine
  Heparan(1)-GPC3: with O-xylosyl-L-serine
  Heparan(1)-GPC4: with O-xylosyl-L-serine
  Heparan(1)-GPC5: with O-xylosyl-L-serine
  Heparan(1)-GPC6: with O-xylosyl-L-serine
  Heparan(1)-HSPG2: with O-xylosyl-L-serine
  Heparan(1)-SDC1: with O-xylosyl-L-serine
  Heparan(1)-SDC2: with O-xylosyl-L-serine
  Heparan(1)-SDC3: with O-xylosyl-L-serine
  Heparan(1)-SDC4: with O-xylosyl-L-serine
Evidence (PubMed): 19344451, 8782816, 9326317, 8894688

(3) Defective EXT2 (in EXT1:EXT2) does not transfer GlcA to heparan
Failed reaction: it does not take place, and no products form. Normal inputs: UDP-GlcA + Heparan(2)-PGs
Location: Golgi lumen
Defective catalyst: EXT1:EXT2 mutants [Golgi membrane], lacking its normal N-acetylglucosaminyl-proteoglycan 4-beta-glucuronosyltransferase activity (EC 2.4.1.225)
Exostosin 1 and 2 (EXT1 and 2) are dual-specific glycosyltransferases required to form heparan sulfate (HS) which is involved in regulating various body functions during development, homeostasis and pathology including blood clotting, angiogenesis and metastasis of cancer cells. They are able to transfer N-acetylglucosamine (GlcNAc) and glucuronate (GlcA) to HS during its synthesis. Defects in EXT2 cause exostoses 2 (MIM:133701), an autosomal dominant disorder characterised by multiple projections of bone capped by cartilage resulting in deformed legs, forearms and hands. Mutations causing exostoses 2 are V187Pfs*115, A361Pfs*44, D227N, G172*, Q258* and Y222* (Stickens et al. 1996, Wyuts et al. 1996, Philippe et al. 1997, Heinritz et al. 2009).
Where:
  Heparan(2)-PGs = any of Heparan(2)-AGRN, Heparan(2)-GPC1, Heparan(2)-GPC2, Heparan(2)-GPC3, Heparan(2)-GPC4, Heparan(2)-GPC5, Heparan(2)-GPC6, Heparan(2)-HSPG2, Heparan(2)-SDC1, Heparan(2)-SDC2, Heparan(2)-SDC3, Heparan(2)-SDC4
  Heparan(2)-AGRN: with O-xylosyl-L-serine
  Heparan(2)-GPC1: with O-xylosyl-L-serine
  Heparan(2)-GPC2: with O-xylosyl-L-serine
  Heparan(2)-GPC3: with O-xylosyl-L-serine
  Heparan(2)-GPC4: with O-xylosyl-L-serine
  Heparan(2)-GPC5: with O-xylosyl-L-serine
  Heparan(2)-GPC6: with O-xylosyl-L-serine
  Heparan(2)-HSPG2: with O-xylosyl-L-serine
  Heparan(2)-SDC1: with O-xylosyl-L-serine
  Heparan(2)-SDC2: with O-xylosyl-L-serine
  Heparan(2)-SDC3: with O-xylosyl-L-serine
  Heparan(2)-SDC4: with O-xylosyl-L-serine
Evidence (PubMed): 19344451, 9326317, 8782816, 8894688

Genes (14): AGRN, EXT1, EXT2, GPC1, GPC2, GPC3, GPC4, GPC5, GPC6, HSPG2, SDC1, SDC2, SDC3, SDC4